Signed pathway graph from Reactome. Organism: Homo sapiens.

ATP activates or gives rise to (+) ADP; PIP3:PKB complex
PKB regulator is released or formed from PKB:PKB Regulator, Phosphatidylinositol-3,4,5-trisphosphate
PIP3:PDK complex is a complex of PDPK1, Phosphatidylinositol-3,4,5-trisphosphate
PIP3:PDK complex activates or gives rise to (+) PIP3:PKB complex
PIP3:PKB complex is a complex of PKB:PKB Regulator, Phosphatidylinositol-3,4,5-trisphosphate
PIP3:PKB complex activates or gives rise to (+) ADP

Genes (1): PDPK1

Pathway: Activation of PKB